MNXR147026: L-tryptophan:NAD+ oxidoreductase (deaminating)

Reaction: NADH (MNXM10) + H(+) (MNXM1) + indole-3-pyruvate (MNXM315) + NH4(+) (MNXM729302) = L-tryptophan (MNXM741553) + NAD(+) (MNXM8) + H2O (WATER)
Mass and charge balanced.
Compounds:
- NADH (MNXM10; chebi:57945), C21H27N7O14P2, charge -2, SMILES NC(=O)C1=CN([C@@H]2O[C@H](COP(=O)([O-])OP(=O)([O-])OC[C@H]3O[C@@H](N4C=NC5=C4N=CN=C5N)[C@H](O)[C@@H]3O)[C@@H](O)[C@H]2O)C=CC1
- H(+) (MNXM1; mnx:PROTON), H, charge 1, SMILES [H+]
- indole-3-pyruvate (MNXM315; chebi:17640), C11H8NO3, charge -1, SMILES O=C([O-])C(=O)CC1=CNC2=C1C=CC=C2
- NH4(+) (MNXM729302; chebi:28938), H4N, charge 1, SMILES [H][N+]([H])([H])[H]
- L-tryptophan (MNXM741553; chebi:57912), C11H12N2O2, charge 0, SMILES [NH3+][C@@H](CC1=CNC2=C1C=CC=C2)C(=O)[O-]
- NAD(+) (MNXM8; chebi:57540), C21H26N7O14P2, charge -1, SMILES NC(=O)C1=CC=C[N+]([C@@H]2O[C@H](COP(=O)([O-])OP(=O)([O-])OC[C@H]3O[C@@H](N4C=NC5=C4N=CN=C5N)[C@H](O)[C@@H]3O)[C@@H](O)[C@H]2O)=C1
- H2O (WATER; mnx:WATER), H2O, charge 0, SMILES [H]O[H]
EC numbers: 1.4.1.19 (tryptophan dehydrogenase)

The same reaction in each source database:
- KEGG R00675 (L-tryptophan:NAD+ oxidoreductase (deaminating)): L-Tryptophan + NAD+ + H2O <=> Indolepyruvate + Ammonia + NADH + H+
- Rhea 13473: L-tryptophan + NAD(+) + H2O = indole-3-pyruvate + NH4(+) + NADH + H(+)
- ModelSEED rxn00475 (L-Tryptophan:NAD+ oxidoreductase (deaminating); L-Trp-dehydrogenase; L-tryptophan dehydrogenase; L-tryptophan:NAD(P)+ oxidoreductase (deaminating); NAD(P)+-L-tryptophan dehydrogenase; R00675; TDH; tryptophan dehydrogenase): H2O + NAD + L-Tryptophan = NADH + NH3 + H+ + Indolepyruvate
